Pathway figure: Some regulator genes in the eu-/pheomelanin synthesis metabolism
Paper: Comparative genomics and transcriptomics of Chrysolophus provide insights into the evolution of complex plumage coloration. Guangqi Gao, et al. Gigascience. 2018 Oct;7(10):giy113. PMC6204425, F3
Text mining of the figure suggests these Homo sapiens genes: POMC, SLC45A2, OCA2, ATRN, KIT, TF, MITF, PAX3, ASIP, KL, DCT

Caption: The variation and alternative splicing of some regulator genes in the eu-/pheomelanin synthesis metabolism. (a) The pathway of eu-/pheomelanin synthesis metabolism. The lineage-specific varied genes in Chrysolophus are marked by a red star. The significant higher expressed genes in feathers with green, red, and yellow color are marked by the colorful rectangle, respectively; all use the white feathers (A-F-Nape and A-F-Belly) as control. (b) The single-nucleotide insertion in the ASIP gene of the Chrysolophus. A base of adenine inserts after the initiation codon of the open reading frame at exon 2A. This insertion was verified in another five Chrysolophus individuals (lower part). SN, sample name; ST, sequencing type; R, RNA sequencing; D, DNA sequencing; Ta/To, the number of reads support the shown genotype/the number of total mapped reads. (c) The RNA alternative splicing of the ASIP gene. The upper section shows the alternative splicing models of ASIP. Rectangles represent exons, and curves represent junctions between the exons. The size scale ratio between exons and introns is 1:10. The lower section is the expression the histogram of the junctions. Reads per million mapped reads was used to normalize expression levels. The color of the column matches the accepter exon color. The color of the footstone matches the donor exon color. (d) The RNA alternative splicing of MITF gene. Descriptions are that same as in (c). The description of sample name: P, golden pheasant; A, Lady Amherst's pheasant; F, feather; S, skin.
